Compound: Biocytin
KEGG compound C05552
Also called: N6-D-Biotinyl-L-lysine; epsilon-N-Biotinyl-L-lysine

Properties:
* Formula: C16H28N4O4S
* Exact mass: 372.1831
* Mol weight: 372.49

Reactions:
* Biocytin + H2O <=> Biotin + L-Lysine (R01077, EC 3.5.1.12)
* Biocytin + 2 Peptide <=> Holo-[carboxylase] + 2 H2O (R04869, EC 3.4.-.-)

Pathways:
* Biotin metabolism (map00780)
* Metabolic pathways (map01100)
* Vitamin digestion and absorption (map04977)

Cross-references:
* CAS: 576-19-2
* PubChem: 7886
* ChEBI: 27870
* PDB-CCD: BYT[PDBj]
* J-GLOBAL: J9.428E
